polyisoprenoid biosynthesis (E. coli)

Organism: Escherichia coli K-12 MG1655
Source: EcoCyc 27.1

Reactions in order:
[trans, trans-farnesyl diphosphate biosynthesis]
1. dimethylallyl diphosphate + isopentenyl diphosphate => geranyl diphosphate + diphosphate (EC 2.5.1.1; GPPSYN-RXN)
   enzyme: geranyl diphosphate synthase, encoded by ispA (b0421); cofactors: Mg2+; inhibited by iodoacetamide; Km dimethylallyl diphosphate 50 µM; evidence: experimental, PMID 15721807, 3519603, 2676985
2. geranyl diphosphate + isopentenyl diphosphate => (2E,6E)-farnesyl diphosphate + diphosphate (EC 2.5.1.10; FPPSYN-RXN)
   enzyme: farnesyl diphosphate synthase, encoded by ispA (b0421); cofactors: Mg2+; inhibited by iodoacetamide; Km geranyl diphosphate 8.7 µM, isopentenyl diphosphate 4 µM; evidence: experimental, PMID 15721807, 3519603, 2676985, 10825960, 17147392
[octaprenyl diphosphate biosynthesis]
3. (2E,6E)-farnesyl diphosphate + 5 isopentenyl diphosphate => all-trans-octaprenyl diphosphate + 5 diphosphate (EC 2.5.1.90; RXN-8992)
   enzyme: all-trans-octaprenyl-diphosphate synthase, encoded by ispB (b3187); cofactors: Mg2+; Km isopentenyl diphosphate 4 µM, (2E,6E)-farnesyl diphosphate 1.5 µM; kcat (2E,6E)-farnesyl diphosphate 2 /s; evidence: experimental, PMID 11825609, 3519603. Note: The enzymatic reaction was stated to be irreversible, although this was not experimentally demonstrated [PMID 11825609].
[di-trans,poly-cis-undecaprenyl phosphate biosynthesis]
4. (2E,6E)-farnesyl diphosphate + 8 isopentenyl diphosphate => di-trans,octa-cis-undecaprenyl diphosphate + 8 diphosphate (EC 2.5.1.31; RXN-8999)
   enzyme: ditrans,polycis-undecaprenyl-diphosphate synthase [(2E,6E)-farnesyl-diphosphate specific], encoded by ispU (b0174); cofactors: Mg2+; Km (2E,6E)-farnesyl diphosphate 0.7 µM, isopentenyl diphosphate 9.7 µM, (2E,6E)-farnesyl diphosphate 0.37 µM, isopentenyl diphosphate 29 µM, isopentenyl diphosphate 4.1 µM, (2E,6E)-farnesyl diphosphate 0.4 µM; kcat (2E,6E)-farnesyl diphosphate 1.98 /s, (2E,6E)-farnesyl diphosphate 2.5 /s; evidence: experimental, PMID 10978182, 9882662, 10217761, 3519603, 12487597, 15447632, 15788389, 21704016, 29986944. Note: The enzyme's ability to utilize alternative substrates has been investigated [PMID 25020247].
5. di-trans,octa-cis-undecaprenyl diphosphate + H2O => H+ + di-trans,octa-cis-undecaprenyl phosphate + phosphate (EC 3.6.1.27; UNDECAPRENYL-DIPHOSPHATASE-RXN; location: periplasm, cytosol)
   enzyme: undecaprenyl phosphatase, encoded by lpxT (b2174); evidence: experimental, PMID 18047581
   enzyme: undecaprenyl pyrophosphate phosphatase, encoded by pgpB (b1278); Km di-trans,octa-cis-undecaprenyl diphosphate 530 µM; kcat di-trans,octa-cis-undecaprenyl diphosphate 9 /s; evidence: experimental, PMID 15778224, 18411271
   enzyme: undecaprenyl pyrophosphate phosphatase, encoded by bacA (b3057); Km di-trans,octa-cis-undecaprenyl diphosphate 680 µM; kcat di-trans,octa-cis-undecaprenyl diphosphate 27 /s; evidence: experimental, PMID 15138271, 26560897
   enzyme: undecaprenyl pyrophosphate phosphatase, encoded by ybjG (b0841); evidence: experimental, PMID 15778224

Genes (7): ispA, ispB, ispU, lpxT, pgpB, bacA, ybjG

Identifier: POLYISOPRENSYN-PWY
Pathway class: Polyprenyl Biosynthesis
Sub-pathways: octaprenyl diphosphate biosynthesis; di-trans,poly-cis-undecaprenyl phosphate biosynthesis; trans, trans-farnesyl diphosphate biosynthesis
Linked pathways: di-trans,octa-cis-undecaprenyl diphosphate -> enterobacterial common antigen biosynthesis -> peptidoglycan biosynthesis I (meso-diaminopimelate containing); isopentenyl diphosphate -> methylerythritol phosphate pathway I; all-trans-octaprenyl diphosphate -> menaquinol-8 biosynthesis -> superpathway of ubiquinol-8 biosynthesis (early decarboxylation); all-trans-octaprenyl diphosphate -> superpathway of ubiquinol-8 biosynthesis (early decarboxylation)
